5-Nitroanthanilate: biotransformation pathway (enviPath, EAWAG-BBD)

Streptomyces scabies produces 5-nitroanthranilate (5NAA), but its physiological role is not known (RR King, CH Lawrence and LA Calhoun, 1998, Phytochemistry, 49: 1265-1267). Synthetic 5NAA is used as the starting material for other nitroaromatic compounds and dyes (Baxter and Bennion, May 1956, U.S. patent 749,320.23). Bradyrhizobium JS329 can use 5NAA as its sole source of carbon, nitrogen, and energy. The degradation pathway involves an unusual hydrolytic removal of the amino group to form 5-nitrosalicylate, followed by ring cleavage without removal of the nitro group, proposed to produce 4-nitro-6-oxohepta-2,4-dienodioate ([http://www.ncbi.nlm.nih.gov/pubmed/20081004|Qu and Spain, 2010]).